Protein: Srr (serine racemase)
Organism: Rattus norvegicus
Source: PhosphoSitePlus regulatory sites
Protein type: Amino Acid Metabolism - glycine, serine and threonine; EC 4.3.1.17; EC 4.3.1.18; EC 5.1.1.18; Isomerase
UniProt: Q76EQ0

Modified sites with a known effect (1):
- T227 phosphorylation: SKLKGELtPNLHPPE | domain PALP | function: intracellular localization | note: regulates membrane-binding of Srr | PMID 19380732
